ARHGEF37 (Rho guanine nucleotide exchange factor (GEF) 37)
Signalling relations curated in SPIKE. Organism: Homo sapiens.

Member of: ARHGEFs (family)